1,2,4-trichlorobenzene
Mus musculus, Comparative Toxicogenomics Database, MeSH C009947

Interactions in context:
- NQO1 protein affects the susceptibility to 1,2,4-trichlorobenzene (PMID 10092053)
